Pathway figure: Schematic overview of the penicillin biosynthetic pathway
Paper: Peroxisomes Are Required for Efficient Penicillin Biosynthesis in Penicillium chrysogenum  . Wiebe H. Meijer, et al. Appl Environ Microbiol. 2010 Sep;76(17):5702-5709. PMC2935065, F1

Caption: Schematic overview of the penicillin biosynthetic pathway. ACVS, δ-(l-α-aminoadipyl)-l-cysteinyl-d-valine synthetase; IPNS, isopenicillin N synthase; AT, acyl-CoA:6-amino penicillanic acid acyltransferase; PCL, phenylacetyl CoA ligase; PAA, phenylacetic acid.
